Enzyme: aldehyde dehydrogenase (NADP+)
EC 1.2.1.4
Class: Oxidoreductases > Acting on the aldehyde or oxo group of donors > With NAD+ or NADP+ as acceptor
Systematic name: aldehyde:NADP+ oxidoreductase
Also called: NADP-acetaldehyde dehydrogenase; NADP-dependent aldehyde dehydrogenase; aldehyde dehydrogenase (NADP)

Reaction
- an aldehyde + NADP+ + H2O = a carboxylate + NADPH + H+

Reactions in KEGG
- Aldehyde + NADP+ + H2O <=> Carboxylate + NADPH + H+ (R00634)
- Acetaldehyde + NADP+ + H2O <=> Acetate + NADPH + H+ (R00711)
- Adipate semialdehyde + NADP+ + H2O <=> Adipate + NADPH + H+ (R05099)

Substrates
- aldehyde; NADP+; H2O

Products
- carboxylate; NADPH; H+

Pathways
- Caprolactam degradation (map00930)
- Metabolic pathways (map01100)
- Microbial metabolism in diverse environments (map01120)

Orthologs
- NADP-dependent aldehyde dehydrogenase (aldH, K14519)

History
- EC 1.2.1.4 created 1961

References
- Adachi O et al. Crystallization and properties of NADP-dependent aldehyde dehydrogenase from Gluconobacter melanogenus. Agric Biol Chem 44:155-164 (1980)
- Jakoby WB. Aldehyde dehydrogenases. In: Boyer PD, Lardy H, Myrback K (eds). The Enzymes. 2nd ed. Vol. 7. New York: Academic Press; 1963. p. 203-221.
- Nakayama T. Acetic acid bacteria. II. Intracellular distribution of enzymes related to acetic acid fermentation, and some properties of a highly purified triphosphopyridine nucleotide (TPN)-dependent aldehyde dehydrogenase. J Biochem (Tokyo) 48:812-830 (1960)
- SEEGMILLER JE. Triphosphopyridine nucleotide-linked aldehyde dehydrogenase from yeast. J Biol Chem 201:629-37 (1953) PMID:13061400
